dynein cytoplasmic 1 light intermediate chain
KEGG ortholog K10416
Symbol: DYNC1LI, DNCLI

[Pathways]
  Phagosome (map04145)
  Motor proteins (map04814)
  Vasopressin-regulated water reabsorption (map04962)
  Salmonella infection (map05132)

[Functional classification]
  KEGG Orthology (KO) > Brite Hierarchies > Protein families: genetic information processing > Membrane trafficking
  KEGG Orthology (KO) > Brite Hierarchies > Protein families: genetic information processing > Chromosome and associated proteins
  KEGG Orthology (KO) > Brite Hierarchies > Protein families: signaling and cellular processes > Cytoskeleton proteins
  Membrane trafficking > Protein recycling > Rab GTPases and associated proteins > Rab4 associated proteins
  Chromosome and associated proteins > Eukaryotic type > Centromeric chromatin formation proteins > SAC (spindle assembly checkpoint) factors > Motor proteins > Dynein complex
  Cytoskeleton proteins > Eukaryotic cytoskeleton proteins > Microtubules > Tubulin-binding proteins > Dyneins

[Genes in model organisms]
  Homo sapiens (human): DYNC1LI2, DYNC1LI1
  Mus musculus (house mouse): Dync1li2, Dync1li1
  Drosophila melanogaster (fruit fly): Dlic
  Caenorhabditis elegans (nematode): dli-1
  Rattus norvegicus (rat): Dync1li1, Dync1li2
  Danio rerio (zebrafish): dync1li1, dync1li2

[References]
  Sivaram MV et al. Dynein light intermediate chain 1 is required for progress through the spindle assembly checkpoint. EMBO J 28:902-14 (2009) doi:10.1038/emboj.2009.38
